multiple organisms: enzymatic reactions outside pathways, EC 3.1 (part 1 of 3)

Source: MetaCyc

Reactions (part 1 of 3):
- glycerophosphoglycerol + H2O => glycerol + sn-glycerol 3-phosphate + H+ (EC 3.1.4.46; RXN-14073)
   enzyme: glycerophosphoglycerol phosphodiesterase [Escherichia coli], encoded by ugpQ (b3449); cofactors: Mg2+; located in cytosol
- L(or D)-O-phosphoserine + H2O + H+ => serine + phosphate (EC 3.1.3.3; PSERPHOSPHA-RXN)
   enzyme: L-3-phosphoserine phosphatase [Homo sapiens], encoded by PSPH (P78330)
   enzyme: phosphoserine phosphatase [Rattus norvegicus], encoded by Psph (Q5M819); activated by Mg2+; inhibited by L-serine
- RNase II poly-A substrate mRNA + H2O => RNase II substrate with no poly-A tail + AMP (EC 3.1.13.1; RXN0-6524)
   enzyme: exoribonuclease II [Escherichia coli], encoded by rnb (b1286); cofactors: Mg2+; activated by K+; inhibited by EDTA; located in cytosol
- poly-3-hydroxyoctanoate + H2O => poly-3-hydroxyoctanoate + poly-3-hydroxyoctanoate (EC 3.1.1.76; 3.1.1.76-RXN)
   enzyme: poly(3-hydroxyoctanoate) depolymerase [Pseudomonas fluorescens], encoded by phaZ (Q51718)
   enzyme: poly(3-hydroxyoctanoate) depolymerase, encoded by phaZ (Q8KQ22); inhibited by Ca2+, phenylmethanesulfonyl fluoride
- an N-acylphosphatidylethanolamine + H2O => an N-acyl-1-acyl-2-lysophosphatidylethanolamine + a fatty acid + H+ (EC 3.1.1.4; RXN-20558)
   enzyme: N-acyl-phosphatidylethanolamine sn-2 acylhydrolase [Homo sapiens], encoded by ABHD4 (Q8TB40)
- an mRNA + H2O => 2 mRNA fragment (EC 3.1.26.-; RXN0-5509)
   enzyme: mRNA interferase [Escherichia coli], encoded by mqsR (b3022), higB (b3083)
   enzyme: ribosome-dependent mRNA interferase [Escherichia coli], encoded by yafO (b0233)
   enzyme: endoribonuclease LS [Escherichia coli], encoded by rnlA (b2630)
   enzyme: sequence-specific endoribonuclease GhoS [Escherichia coli], encoded by ghoS (b4128)
   enzyme: RNase [Escherichia coli], encoded by yafQ (b0225), relE (b1563)
- a 1,2-diacyl-sn-glycerol 3-phosphate + H2O => a 2-acyl-sn-glycerol 3-phosphate + a fatty acid + H+ (EC 3.1.1.118; RXN-20541)
   enzyme: phosphatidate sn-1 afylhydrolase [Homo sapiens], encoded by DDHD1 (Q8NEL9); located in cytoplasm
- D-myo-inositol (1,4,5,6)-tetrakisphosphate + H2O => D-myo-inositol (1,4,5)-trisphosphate + phosphate (EC 3.1.3.-; RXN-10946)
   enzyme: inositol-1,4,5,6-tetrakisphosphate 6-phosphatase [Homo sapiens], encoded by MINPP1 (UNQ900/PRO1917); located in endoplasmic reticulum
- (5Z,8Z,11Z,14Z,17Z)-icosapentaenoyl-CoA + H2O => (5Z,8Z,11Z,14Z,17Z)-icosapentaenoate + coenzyme A + H+ (EC 3.1.2.2; RXN-13430)
   enzyme: eicosapentaenoyl-CoA thioesterase [Homo sapiens], encoded by ACOT1 (Q86TX2); located in cytosol, cytoplasm
   enzyme: acyl-CoA thioesterase [Saccharomyces cerevisiae], encoded by TES1 (YJR019C); located in peroxisome
- 4-O-methylrhodomycinone D + H2O => 10-carboxy-13-deoxydaunorubicin + methanol + H+ (EC 3.1.1.-; RXN-14861)
   enzyme: 4-O-methylrhodomycinone D methylesterase [Streptomyces sp. C5], encoded by dauP (Q55217)
- VAI-1 + H2O => H+ + N-(3-oxohexanoyl)-L-homoserine (EC 3.1.1.81; RXN-10051)
   enzyme: N-(3-oxohexanoyl)homoserine lactone lactonohydrolase [Bacillus sp. 240B1], encoded by aiiA (Q9L8R8)
- a 2'-deoxyribonucleoside 5'-monophosphate + H2O => a 2'-deoxyribonucleoside + phosphate (EC 3.1.3.89; RXN0-3741)
   enzyme: 5'-deoxyribonucleotidase [Escherichia coli], encoded by ushA (b0480); located in periplasm (sensu Gram-negative Bacteria)
   enzyme: deoxyribonucleoside 5'-monophosphate phosphatase [Escherichia coli], encoded by yfbR (b2291); cofactors: Co2+; inhibited by ADP, dTTP, dCTP, dGTP, dATP, ATP; located in cytosol
   enzyme: 5'-deoxynucleotidase [Escherichia coli], encoded by yfdR (b2361); cofactors: Co2+; located in cytosol
   enzyme: 2'-deoxyribonucleoside 5'-monophosphate phosphatase [Escherichia coli], encoded by aphA (b4055); located in periplasm (sensu Gram-negative Bacteria)
- dodecyl sulfate + H2O => 1-dodecanol + sulfate + H+ (EC 3.1.6.21; RXN-15761)
   enzyme: sodium dodecyl sulfatase [Escherichia coli], encoded by yjcS (b4083); located in periplasm (sensu Gram-negative Bacteria)
- a deoxyinosine in DNA + H2O => a deoxyinosine-[DNA]-3'-hydroxyl + a 5'-phospho-[DNA] + H+ (EC 3.1.21.7; RXN-21350)
   enzyme: Endonuclease V [Escherichia coli], encoded by nfi (b3998); located in cytosol
- an acyl-CoA + H2O => coenzyme A + a carboxylate + H+ (EC 3.1.2.20; ACYL-COA-HYDROLASE-RXN)
   enzyme: acyl-coA hydrolase (long chain), gene not recorded (protein acyl-coA hydrolase (long chain) subunit)
   enzyme: Acyl-coenzyme A thioesterase 9, mitochondrial [Homo sapiens], encoded by ACOT9 (CGI-16); located in mitochondrion
   enzyme: Cytosolic acyl coenzyme A thioester hydrolase [Homo sapiens], encoded by ACOT7 (O00154); located in cytosol, mitochondrion, cytoplasm, nuclear lumen
   enzyme: acyl-CoA thioesterase [Saccharomyces cerevisiae], encoded by ATF1 (YOR377W); located in membrane
   enzyme: acyl-CoA thioesterase [Escherichia coli], encoded by yciA (b1253); inhibited by coenzyme A; located in cytosol
   enzyme: S-acyl fatty acid synthase thioesterase, medium chain [Homo sapiens], encoded by OLAH (Q9NV23); located in cytosol, cytoplasm
   enzyme: acyl-CoA thioesterase [Escherichia coli], encoded by tesB (b0452); inhibited by diethylpyrocarbonate, methylene blue, iodoacetamide; located in cytosol
   enzyme: acyl-CoA hydrolase [Canis lupus], encoded by CESdD1
- an N-acylphosphatidylethanolamine + H2O => an N-acylethanolamine + a 1,2-diacyl-sn-glycerol 3-phosphate + H+ (EC 3.1.4.54; RXN-12116)
   enzyme: N-acylphosphatidylethanolamine-hydrolysing phospholipase [Homo sapiens], encoded by NAPEPLD (Q6IQ20); cofactors: Zn2+; activated by Mg2+ (allosteric)
- adenosine 3'-monophosphate + H2O => adenosine + phosphate (EC 3.1.3.6; RXN-14126)
   enzyme: adenosine 3' nucleotidase [Escherichia coli], encoded by cpdB (b4213); located in periplasm (sensu Gram-negative Bacteria)
   enzyme: adenosine 3'-phosphate phosphohydrolase [Escherichia coli], encoded by umpG (b2744); cofactors: Mn2+; inhibited by ATP; located in cytosol
   enzyme: 3'AMP phosphatase [Escherichia coli], encoded by phoA (b0383); located in periplasm (sensu Gram-negative Bacteria)
- a 1-alkyl-2-lyso-sn-glycero-3-phosphoethanolamine + H2O => ethanolamine + a 1-alkyl-sn-glycerol 3-phosphate + H+ (EC 3.1.4.39; 3.1.4.39-RXN)
   enzyme: alkylglycerophosphoethanolamine phosphodiesterase [Homo sapiens], encoded by ENPP2 (Q13822); located in plasma membrane (sensu Animalia)
- 2''-O-acetyl-ADP-ribose + H2O => ADP-D-ribose + acetate + H+ (EC 3.1.1.106; RXN0-7013)
   enzyme: 2''-O-acetyl-ADP-ribose deacetylase [Escherichia coli], encoded by ymdB (b1045); located in cytosol
- succinyl-CoA + H2O => H+ + succinate + coenzyme A (EC 3.1.2.3; SUCCINYL-COA-HYDROLASE-RXN)
   enzyme: succinyl-CoA hydrolase [Homo sapiens], encoded by ACOT4 (Q8N9L9); located in peroxisome
- a tRNA precursor + H2O => a tRNA + a nucleoside 5'-monophosphate (EC 3.1.13.5; 3.1.13.5-RXN)
   enzyme: RNase D exonuclease [Escherichia coli], encoded by rnd (b1804); cofactors: Mn2+, Co2+, Mg2+; activated by K+, ammonium; inhibited by EDTA; located in cytosol
- RNase E mRNA processing substrate + H2O => RNase E processing product mRNA + an mRNA fragment (EC 3.1.26.12; RXN0-6521)
   enzyme: ribonuclease [Escherichia coli], encoded by rne (b1084); cofactors: Mg2+; located in cytosol, inner membrane (sensu Gram-negative Bacteria)
- cis-vaccenyl acetate + H2O => cis-vaccenyl alcohol + acetate + H+ (EC 3.1.1.6; RXN-19416)
   enzyme: x carboxylesterase [Drosophila melanogaster], encoded by Est-6 (CG6917)
- D-myo-inositol (2,4,5) trisphosphate + H2O => D-myo-inositol (2,5) bisphosphate + phosphate (EC 3.1.3.62; RXN-17490)
   enzyme: D-myo-inositol (2,4,5) triphosphate phosphohydrolase [Escherichia coli], encoded by appA (b0980); located in periplasm (sensu Gram-negative Bacteria)
- phytate + H2O => D-myo-inositol (1,2,4,5,6)-pentakisphosphate + phosphate (EC 3.1.3.62; RXN-10943)
   enzyme: inositol hexakisphosphate 3-phosphatase [Homo sapiens], encoded by MINPP1 (UNQ900/PRO1917); located in endoplasmic reticulum
- a phosphatidylinositol + H2O => a 2-acyl-sn-glycero-3-phospho-D-myo-inositol + a fatty acid + H+ (EC 3.1.1.118; RXN-20520)
   enzyme: phosphatidylinositol sn-1 afylhydrolase [Homo sapiens], encoded by DDHD1 (Q8NEL9); located in cytoplasm
- HAI-1 + H2O => H+ + N-(3-hydroxybutanoyl)-L-homoserine (EC 3.1.1.81; RXN-10048)
   enzyme: N-(3-hydroxybutanoyl)-L-homoserine lactone lactonohydrolase [Bacillus sp. 240B1], encoded by aiiA (Q9L8R8)
- a 2'-deoxyribonucleoside 3'-monophosphate + H2O => a 2'-deoxyribonucleoside + phosphate (EC 3.1.3.34; DEOXYNUCLEOTIDE-3-PHOSPHATASE-RXN)
   enzyme: 2'-deoxyribonucleoside 3'-monophosphate phosphatase [Escherichia coli], encoded by aphA (b4055); located in periplasm (sensu Gram-negative Bacteria)
- cyclic di-3',5'-guanylate + H2O => H+ + 5'-phosphoguanylyl(3'→5')guanosine (EC 3.1.4.52; RXN0-4181)
   enzyme: cyclic di-GMP phosphodiesterase [Escherichia coli], encoded by pdeF (b2503); activated by Mn2+, Mg2+; located in inner membrane (sensu Gram-negative Bacteria)
   enzyme: c-di-GMP phosphodiesterase [Escherichia coli], encoded by pdeL (b0315); cofactors: Mn2+, Mg2+; inhibited by Ca2+
   enzyme: c-di-GMP phosphodiesterase [Escherichia coli], encoded by pdeR (b1285)
   enzyme: c-di-GMP phosphodiesterase [Escherichia coli], encoded by dosP (b1489); cofactors: Mg2+; activated by hydrogen sulfide; located in inner membrane (sensu Gram-negative Bacteria)
   enzyme: c-di-GMP phosphodiesterase [Escherichia coli], encoded by pdeH (b3525); located in cytosol
   enzyme: c-di-GMP phosphodiesterase [Escherichia coli], encoded by pdeC (b4061); located in inner membrane (sensu Gram-negative Bacteria), periplasm (sensu Gram-negative Bacteria), cytosol
- cyclic di-3',5'-adenylate + H2O => 5'-O-phosphonoadenylyl-(3'→5')-adenosine + H+ (EC 3.1.4.59; RXN-19814)
   enzyme: cyclic-di-AMP phosphodiesterase [Staphylococcus aureus], encoded by gdpP (Q2G2T6); inhibited by 5'-O-phosphonoadenylyl-(3'→5')-adenosine; located in plasma membrane (sensu Gram-positive Bacteria)
- L-galactono-1,5-lactone + H2O => aldehydo-L-galactonate + H+ (EC 3.1.1.-; RXN-17749)
   enzyme: L-galacto-1,5-lactonase [Phocaeicola vulgatus ATCC 8482], encoded by lgaB (BVU_0220)
- N-acetyl-9-O-acetylneuraminate + H2O => N-acetylneuraminate + H+ + acetate (EC 3.1.1.53; RXN-13182)
   enzyme: N-acetyl-9-O-acetylneuraminate esterase [Escherichia coli], encoded by nanS (b4309); located in periplasm (sensu Gram-negative Bacteria)
- 4-nitrophenyl palmitate + H2O => 4-nitrophenol + palmitate + 2 H+ (EC 3.1.1.2; RXN-20739)
   enzyme: 4-nitrophenyl palmitate esterase [Sulfolobus solfataricus], encoded by are (B5BLW5)
- [heparin]-α-N-sulfo-D-glucosamine 3-O-sulfate + H2O => [heparin]-α-N-sulfo-D-glucosamine + sulfate + H+ (EC 3.1.6.15; 3.1.6.15-RXN)
   enzyme: N-sulfoglucosamine-3-sulfatase, gene not recorded
- D-myo-inositol 1,2-cyclic phosphate + H2O => 1D-myo-inositol 1-monophosphate + H+ (EC 3.1.4.43; 3.1.4.36-RXN)
   enzyme: D-myo-inositol 1:2-cyclic phosphate 2-phosphohydrolase [Bacillus cereus], encoded by plcA (P14262)
- guanosine 2',3'-cyclic monophosphate + H2O => guanosine 3'-monophosphate + H+ (EC 3.1.4.16; RXN-14064)
   enzyme: guanosine 2'3'-cyclic phosphodiesterase [Escherichia coli], encoded by cpdB (b4213); located in periplasm (sensu Gram-negative Bacteria)
- guanosine 2'-monophosphate + H2O => guanosine + phosphate (EC 3.1.3.-; RXN-14512)
   enzyme: 2'GMP phosphatase [Escherichia coli], encoded by phoA (b0383); located in periplasm (sensu Gram-negative Bacteria)
- a 1,3-diglyceride + H2O => a monoglyceride + a fatty acid (EC 3.1.1.-; RXN-12433)
   enzyme: 1,3-diacylglycerol acylhydrolase [Arabidopsis thaliana], encoded by DSEL (At4g18550); located in cytosol
- a [protein]-L-tyrosine phosphate + H2O => phosphate + a [protein]-L-tyrosine (EC 3.1.3.48; PROTEIN-TYROSINE-PHOSPHATASE-RXN)
   enzyme: protein-tyrosine phosphatase [Escherichia coli], encoded by pphB (b2734)
   enzyme: protein-tyrosine phosphatase [Escherichia coli], encoded by wzb (b2061), pphA (b1838); located in cytosol
   enzyme: protein-tyrosine-phosphatase [Homo sapiens], encoded by PTEN (P60484)
   enzyme: phosphotyrosine-protein phosphatase [Escherichia coli], encoded by etp (b0982); located in cytosol
- a phosphorylated isocitrate dehydrogenase + H2O => an isocitrate dehydrogenase + phosphate (EC 3.1.3.-; DEPHOSICITDEHASE-RXN)
   enzyme: isocitrate dehydrogenase phosphatase [Escherichia coli], encoded by aceK (b4016); cofactors: Mg2+; activated by pyruvate, isocitrate, phosphoenolpyruvate, 3-phospho-D-glycerate, AMP, oxaloacetate, ADP, 2-oxoglutarate, ATP; inhibited by NADPH (competitive)
- a [protein]-L-glutamate-O5-methyl-ester + H2O => a [protein]-α-L-glutamate + methanol + H+ (EC 3.1.1.61; MCPMETEST-RXN)
   enzyme: protein-glutamate methylesterase, gene not recorded (protein CheB-Pasp); inhibited by a sulfhydryl reagent
   enzyme: protein-glutamate methylesterase [Escherichia coli], encoded by cheB
- a 6-phosphogluco-amylopectin + H2O => a 6-phosphogluco-amylopectin + phosphate (EC 3.1.3.-; RXN-12217)
   enzyme: 6-phosophogluco-starch phosphatase [Arabidopsis thaliana], encoded by SEX4 (At3g52180)
- α-ribazole 5'-phosphate + H2O => α-ribazole + phosphate (EC 3.1.3.73; RXN-16788)
   enzyme: α-ribazole-5'-phosphate phosphatase [Methanosarcina mazei], encoded by cobZ (Q8PVB3)
   enzyme: α-ribazole-5'-P phosphatase [Escherichia coli], encoded by cobC (b0638); located in cytosol
   enzyme: α-ribazole-phosphate phosphatase [Methanopyrus kandleri], encoded by cbiS (Q8TUT1); activated by Mg2+ (allosteric)
   enzyme: α-ribazole-5'-phosphate phosphatase [Salmonella enterica], encoded by cobC (STM0643)
- an all-trans-retinyl ester + H2O => 13-cis-retinol + a fatty acid (EC 3.1.1.90; RXN-12576)
   enzyme: retinyl-ester 13-cis-isomerohydrolase [Danio rerio], encoded by rpe65b (si:ch211-198n5.5); cofactors: Fe2+
- a 6-isopropenyl-3-methyloxepan-2-one + H2O => a 6-hydroxy-5-isopropenyl-2-methylhexanoate + H+ (EC 3.1.1.83; RXN-9443)
   enzyme: 6-isopropenyl-3-methyloxepan-2-one hydrolase [Rhodococcus erythropolis], encoded by mlhB (Q9EX73)
- H2O + acetylcholine => H+ + acetate + choline (EC 3.1.1.7; ACETYLCHOLINESTERASE-RXN)
   enzyme: acetylcholinesterase [Torpedo californica], encoded by ache (P04058)
- dUMP + H2O => 2'-deoxyuridine + phosphate (EC 3.1.3.89; RXN-14143)
   enzyme: dUMP phosphohydrolase [Escherichia coli], encoded by yfbR (b2291); cofactors: Co2+; located in cytosol
- glycerone phosphate + H2O => dihydroxyacetone + phosphate (EC 3.1.3.-; RXN0-7249)
   enzyme: glycerone phosphate phosphatase [Escherichia coli], encoded by phoA (b0383); located in periplasm (sensu Gram-negative Bacteria)
- a [chondroitin-sulfate] containing 4-O-sulfo-N-acetylgalactosamine + H2O => a [chondroitin] containing N-acetyl-galactosamine + sulfate + H+ (EC 3.1.6.12; 3.1.6.12-RXN)
   enzyme: N-acetylgalactosamine-4-sulfatase [Homo sapiens], encoded by ARSB (P15848); located in lysosome lumen
- H2O + a steryl-ester => a fatty acid + a sterol + H+ (EC 3.1.1.13; STEROL-ESTERASE-RXN)
   enzyme: TriGlyceride Lipase [Saccharomyces cerevisiae], encoded by TGL1 (YKL140W)
   enzyme: hormone-sensitive lipase [Homo sapiens], encoded by LIPE (Q05469)
- 2'-deoxyguanosine 3'-monophosphate + H2O => 2'-deoxyguanosine + phosphate (EC 3.1.3.34; RXN-14525)
   enzyme: 2'-deoxyguanosine 3'-monophosphate phosphatase [Escherichia coli], encoded by aphA (b4055); located in periplasm (sensu Gram-negative Bacteria)
- RNase III mRNA processing substrate + 2 H2O => RNase III processing product mRNA + 2 mRNA fragment (EC 3.1.26.3; 3.1.26.3-RXN)
   enzyme: ribonuclease III [Escherichia coli], encoded by rnc (b2567); cofactors: Mg2+
- an L-1-phosphatidylethanolamine + H2O => a fatty acid + a 1-acyl-2-lyso-phosphatidylethanolamine + H+ (EC 3.1.1.4; RXN0-6725)
   enzyme: phospholipase A2 [Escherichia coli], encoded by pldA (b3821); cofactors: Ca2+; located in outer membrane (sensu Gram-negative Bacteria)
   enzyme: phosphatidylethanolamine sn-2 acylhydrolase [Homo sapiens], encoded by PLA2G1B (P04054); located in secretory granule, cytosol, extracellular space
- D-ribose 5-phosphate + H2O => aldehydo-D-ribose + phosphate (EC 3.1.3.-; RXN-14509)
   enzyme: ribose 5-phosphate phosphatase [Escherichia coli], encoded by phoA (b0383); located in periplasm (sensu Gram-negative Bacteria)
- an ssDNA with an apurinic/apyrimidinic site + H2O => a 5'-phosphooligonucleotide (EC 3.1.21.2; 3.1.21.2-RXN)
   enzyme: deoxyribonuclease IV [Escherichia coli], encoded by nfo (b2159); located in cytosol
   enzyme: RecBCD enzyme subunit RecD [Escherichia coli], encoded by recD (b2819)
   enzyme: RecBCD enzyme subunit RecC [Escherichia coli], encoded by recC (b2822)
   enzyme: RecBCD enzyme subunit RecB [Escherichia coli], encoded by recB (b2820)
- a nucleoside 3',5'-bisphosphate + H2O => a nucleoside 5'-monophosphate + phosphate (EC 3.1.3.97; RXN-16009)
   enzyme: 3',5'-nucleoside bisphosphate phosphatase [Escherichia coli], encoded by yciV (b1266); located in cytosol
- C30-mycocerosyl-[mycocerosic acid synthase] + H2O <=> C30 mycocerosate + a holo-[mycocerosic acid synthase] + H+ (EC 3.1.2.M1; RXN-17250)
   enzyme: C30-mycocerosyl-[mycocerosic acid synthase] thioesterase [Mycobacterium marinum], encoded by tesA (MMAR_1778)
- a 2-lyso-(N-acyl)ethanolamine plasmalogen + H2O => a 1-O-(alk-1-enyl)-sn-3-phosphoglycerol + an N-acylethanolamine + H+ (EC 3.1.4.39; RXN-20549)
   enzyme: 2-lyso-(N-acyl)ethanolamine plasmalogen phosphodiesterase [Homo sapiens], encoded by ENPP2 (Q13822); located in plasma membrane (sensu Animalia)
- a 1-acyl-2-arachidonoyl-sn-glycerol 3-phosphate + H2O => 2-arachidonoyl-sn-glycerol 3-phosphate + a fatty acid + H+ (EC 3.1.1.118; RXN-20530)
   enzyme: 2-arachinodinoyl-phosphatidate sn-1 afylhydrolase [Homo sapiens], encoded by DDHD1 (Q8NEL9); located in cytoplasm
- a sophorosyloxyfatty acid  O(6'')-acetate + H2O => a sophorosyloxyfatty acid + acetate + H+ (EC 3.1.1.6; RXN-13890)
   enzyme: sophorosyloxyfatty acid O(6'')-acetate acetylesterase, gene not recorded
- a [protein] (L-serine/L-threonine) phosphate + H2O => a [protein] Ser/Thr + phosphate (EC 3.1.3.16; 3.1.3.16-RXN)
   enzyme: phosphoprotein phosphatase [Homo sapiens], encoded by PPP2R1A (P30153) + PPP2CA (P67775); cofactors: Mn2+, Fe2+; inhibited by glutathione disulfide
   enzyme: protein-serine/threonine phosphatase [Escherichia coli], encoded by pphA (b1838); located in cytosol
   enzyme: protein-serine/threonine phosphatase [Escherichia coli], encoded by pphB (b2734)
   enzyme: phosphoprotein phosphatase [Homo sapiens], encoded by PTEN (P60484)
   enzyme: protein-serine/threonine phosphatase [Escherichia coli], encoded by pphC (b2072); cofactors: Mn2+
- 1-stearoyl-sn-glycerol 3-phosphate + H2O => 1-stearoyl-sn-glycerol + phosphate (EC 3.1.3.106; RXN-19711)
   enzyme: 1-stearoyl-sn-glycerol 3-phosphate phosphatase [Arabidopsis thaliana], encoded by NPC3 (At3g03520)
- fenamiphos + H2O => 3-methyl-4-(methylsulfanyl)phenol + ethoxy(isopropylamino)phosphinate + H+ (EC 3.1.8.1; RXN-20733)
   enzyme: fenamiphos hydrolase [Lactobacillus brevis], encoded by opdB (C0K3M4)
- H2O + digallate => H+ + 2 gallate (EC 3.1.1.20; TANNASE-RXN)
   enzyme: tannase, gene not recorded (protein tannase 30 kDa subunit + tannase 33 kDa subunit)
   enzyme: tannase [Aspergillus oryzae], encoded by AO090103000074
- mycophenolic acid O-acyl-glucuronide + H2O => mycophenolate + D-glucopyranuronate + H+ (EC 3.1.1.93; RXN-13605)
   enzyme: mycophenolic acid acyl-glucuronide esterase [Homo sapiens], encoded by ABHD10 (Q9NUJ1); inhibited by phenylmethanesulfonyl fluoride, 5,5'-dithio-bis-2-nitrobenzoate, Cd2+, Ag2+, Cu2+, bis(p-nitrophenyl) phosphate
- a carboxylic ester + H2O => an alcohol + a carboxylate + H+ (EC 3.1.1.1; CARBOXYLESTERASE-RXN)
   enzyme: carboxylesterase [Escherichia coli], encoded by yjfP (b4190)
   enzyme: carboxylic ester hydrolase [Homo sapiens], encoded by CES1 (P23141); located in extracellular space, endoplasmic reticulum
   enzyme: carboxylesterase [Escherichia coli], encoded by bioH (b3412); located in cytosol
   enzyme: carboxylesterase [Homo sapiens], encoded by CES3 (UNQ869/PRO1887)
- 2'-deoxycytidine 3'-monophosphate + H2O => phosphate + 2'-deoxycytidine (EC 3.1.3.34; RXN-14522)
   enzyme: 2'-deoxycytidine 3'-monophosphate phosphatase [Escherichia coli], encoded by aphA (b4055); located in periplasm (sensu Gram-negative Bacteria)
- a tRNA precursor + H2O => mature tRNA + a single-stranded oligoribonucleotide (EC 3.1.26.11; 3.1.26.11-RXN)
   enzyme: endoribonuclease BN [Escherichia coli], encoded by rbn (b2268); located in cytosol
- YhaV endonuclease degradation substrate mRNA + H2O => 2 mRNA fragment (EC 3.1.26.1; RXN0-6528)
   enzyme: ribonuclease [Escherichia coli], encoded by yhaV (b3130)
- DNAn + H2O => DNAn + a 2'-deoxyribonucleoside 5'-monophosphate (EC 3.1.11.1; 3.1.11.1-RXN)
   enzyme: exodeoxyribonuclease 3' → 5" [Escherichia coli], encoded by yhbQ (b3155); located in cytosol
   enzyme: 3' → 5' ssDNA exonuclease [Escherichia coli], encoded by tatD (b4483); cofactors: Mg2+; located in cytosol
   enzyme: exodeoxyribonuclease I [Escherichia coli], encoded by sbcB (b2011); located in cytosol
   enzyme: 3' → 5' exodeoxyribonuclease [Escherichia coli], encoded by yqgF (b2949); located in cytosol
- H2O + a 2-acetyl-1-alkyl-sn-glycero-3-phosphocholine => acetate + a 1-alkyl-2-lyso-sn-glycero-3-phosphocholine + H+ (EC 3.1.1.47; 3.1.1.47-RXN)
   enzyme: platelet-activating factor acetylhydrolase [Homo sapiens], encoded by ASPG (Q86U10)
- an N-acyl-2-acyl-1-lysophosphatidylethanolamine + H2O => an sn-glycero-3-phospho-N-(acyl)ethanolamine + a fatty acid + H+ (EC 3.1.1.4; RXN-20562)
   enzyme: N-acyl-2-acyl-lysophosphatidylethanolamine sn-2 acylhydrolase [Homo sapiens], encoded by ABHD4 (Q8TB40)
- a 1-acyl-sn-glycerol 3-phosphate + H2O => a 1-acyl-sn-glycerol + phosphate (EC 3.1.3.106; RXNQT-4375)
   enzyme: lysophosphatidate phosphatase [Saccharomyces cerevisiae], encoded by PHM8 (YER037W); cofactors: Mg2+
   enzyme: 2-lysophosphatidate phosphatase [Arabidopsis thaliana], encoded by NPC3 (At3g03520)
- salmochelin S4 + H2O => salmochelin S2 + H+ (EC 3.1.1.107; RXN-20003)
   enzyme: diglucosyl-enterobactin esterase [Escherichia coli CFT073], encoded by iroE (c1251); located in periplasm (sensu Gram-negative Bacteria), inner membrane (sensu Gram-negative Bacteria)
- an [RNA]-3'-ribonucleoside-2',3'-cyclophosphate + H2O => an [RNA]-3'-ribunucleoside-2'-phosphate + H+ (EC 3.1.4.58; RXN-15952)
   enzyme: RNA 2',3'-cyclic phosphodiesterase [Escherichia coli], encoded by thpR (b0147)
- ε-rhodomycinone + H2O => 15-demethoxy-ε-rhodomycinone + methanol + H+ (EC 3.1.1.95; RXN-14865)
   enzyme: ε-rhodomycinone methylesterase [Streptomyces purpurascens], encoded by rdmC (Q54528)
- β-D-fructofuranose 1-phosphate + H2O => β-D-fructofuranose + phosphate (EC 3.1.3.-; RXN0-5186)
   enzyme: fructose-1-phosphatase [Escherichia coli], encoded by yqaB (b2690); cofactors: Mg2+; located in cytosol
- a 2-acyl-1-lyso-phosphatidylethanolamine + H2O => a carboxylate + sn-glycero-3-phosphoethanolamine + H+ (EC 3.1.1.5; RXN-19311)
   enzyme: 2-acyl lysophospholipase [Escherichia coli], encoded by pldB (b3825); located in inner membrane (sensu Gram-negative Bacteria)
   enzyme: 2-acyl-lysophospholipase [Escherichia coli], encoded by pldA (b3821); located in outer membrane (sensu Gram-negative Bacteria)
- amicoumacin A 2-phosphate + H2O => amicoumacin A + phosphate (EC 3.1.3.107; RXN-20946)
   enzyme: amicoumacin 2-phosphate phosphatase, gene not recorded (protein amicoumacin phosphatase)
   enzyme: amicoumacin phosphatase [Bacillus pumilus], encoded by amiO; located in plasma membrane (sensu Gram-positive Bacteria)
- 5-(methylsulfanyl)-2,3-dioxopentyl 1-phosphate + H2O => H+ + 1,2-dihydroxy-5-(methylsulfanyl)pent-1-en-3-one + phosphate (EC 3.1.3.77; 3.1.3.77-RXN)
   enzyme: acireductone synthase [Klebsiella oxytoca], encoded by mtnC (Q48389)
   enzyme: acireductone synthase [Arabidopsis thaliana], encoded by DEP1
- glycerol 2-phosphate + H2O => glycerol + phosphate (EC 3.1.3.19; GLYCEROL-2-PHOSPHATASE-RXN)
   enzyme: glycerol-2-phosphatase [Escherichia coli], encoded by suhB (b2533); cofactors: Mg2+; located in cytosol
   enzyme: glycerol-2-phosphate phosphatase [Escherichia coli], encoded by phoA (b0383); located in periplasm (sensu Gram-negative Bacteria)
- 1-lauroyl-sn-glycerol 3-phosphate + H2O => 1-lauroyl-sn-glycerol + phosphate (EC 3.1.3.106; RXN-19708)
   enzyme: 1-lauroyl-sn-glycerol 3-phosphate phosphatase [Arabidopsis thaliana], encoded by NPC3 (At3g03520)
- glycerophosphoserine + H2O => sn-glycerol 3-phosphate + L-serine + H+ (EC 3.1.4.46; RXN-14136)
   enzyme: glycerophosphoserine phosphodiesterase [Escherichia coli], encoded by ugpQ (b3449); cofactors: Mg2+; located in cytosol
